Pathway figure: MiR-20a: a mechanosensitive microRNA that regulates fluid shear stress-mediated osteogenic differentiation via the BMP2 signaling pathway by targeting BAMBI and SMAD6
Paper: MiR-20a: a mechanosensitive microRNA that regulates fluid shear stress-mediated osteogenic differentiation via the BMP2 signaling pathway by targeting BAMBI and SMAD6. Zhuli Peng, et al. Ann Transl Med. 2022 Jun;10(12):683. PMC9279817, F7
Candidate Homo sapiens genes, from OCR of the figure and alias matching: BMP2, SP7, RUNX2, SMAD1, SMAD5, SMAD4, SMAD6
Candidate Mus musculus genes, from OCR of the figure and alias matching: Bmp2, alp, Sp7, Runx2, Smad1, Smad5, Smad4, Smad6

Caption: Schematic representation of the miR-20a-mediated promotion of FSS-induced osteogenic differentiation. FSS activates miR-20a up-regulation, and then miR-20a promotes FSS-mediated osteogenic differentiation by activating the BMP2 signaling pathway by directly down-regulating the negative regulators of the BMP2 signaling pathway, SMAD6 and BAMBI. FSS, fluid shear stress; ECM, extracellular matrix; BMP2, bone morphogenetic protein 2; BAMBI, BMP and activin membrane-bound inhibitor; SMAD6, mothers against decapentaplegic family member 6; SMAD, mothers against decapentaplegic family member; RUNX2, Runt-related transcription factor 2; SP7, SP7 transcription factor; ALP, alkaline phosphatase.
